# Tbx3 (T-box 3)

Organism: Mus musculus
Source: TRRUST v2
Content: regulatory links found by sentence-based text mining and checked by hand

Repressed targets (10):
- Gja5 (gap junction protein, alpha 5): PMID 15158141
- Sp7 (Sp7 transcription factor 7): PMID 19115250
- Gja1 (gap junction protein, alpha 1): PMID 21538160
- Runx2 (runt related transcription factor 2): PMID 19115250, 21455926
- Onecut1 (one cut domain, family member 1): PMID 19140222
- Nppa (natriuretic peptide type A): PMID 15158141, 18444963
- Cdkn1a (cyclin dependent kinase inhibitor 1A): PMID 18444963
- Hnf1b (HNF1 homeobox B): PMID 19140222
- Ibsp (integrin binding sialoprotein): PMID 19115250
- Bglap (bone gamma carboxyglutamate protein): PMID 19115250
